# Regrelor disodium (USAN)
KEGG drug D08983

Properties:
* Formula: C22H23N6O8P. 2Na
* Exact mass: 576.1110
* Mol weight: 576.41

Efficacy:
* Platelet aggregation inhibitor, Purinergic receptor P2Y12 antagonist

Targets:
* P2RY12

Pathways of the targets:
* Platelet activation (hsa04611)

Class:
* Blood modifier agent
* DG01809  P2Y12 receptor antagonist

Classification:
* Drug groups > Blood modifier agent > DG01809  P2Y12 receptor antagonist
* Target-based classification of drugs > G Protein-coupled receptors > Rhodopsin family > Purine / pyrimidine > P2RY12

Comment:
* prevent of thrombosis and resulting complications

Cross-references:
* CAS: 676251-22-2
* PubChem: 96025666
* LigandBox: D08983
